Regulon: PflR regulon
Organism: Shewanella frigidimarina NCIMB 400
Source: RegPrecise 3
Regulator type: Transcription factor
Regulation mode: activator (repressor)
Size: 3 genes in 3 operons
Method: comparative genomics reconstruction; positions are relative to the first gene's start codon
Biological process: Formate metabolism
Effector: Formate
Regulator family: LysR
Regulator locus tag: Sfri_2469
Regulog: PflR - Shewanellaceae

Regulated operons:
Operon pflR
  Site: CATCAATTTTATTGATA at -53 (score 5.8)
  pflR (Sfri_2469): Predicted transcriptional regulator for formate metabolism, LysR family
Operon pflX
  Site: CATCAACTTTCTTGATA at -263 (score 5.1)
  pflX (Sfri_2472): hypothetical protein
Operon focA
  Site: AATCAATAATATTGATG at -186 (score 5.6)
  focA (Sfri_2470): Formate efflux transporter (TC 2.A.44 family)
